Class: enzyme

Ligands:
Approved drug: drotrecogin alfa (inhibitor, inhibition, selective; human; Antithrombotic effect thought to occur via inhibition of factors Va and VIIIa; PMID 11463021, 11714212)

Target: coagulation factor VIII
Family: Blood coagulation components
Genes: human F8; mouse F8; rat F8